Reaction: succinate [side 1] + Na(+) [side 1] = succinate [side 2] + Na(+) [side 2]
Mass and charge balanced. Transport between compartments.

The same reaction in each source database:
- BiGG: Sodium [cytosol] + Succinate [cytosol] = Sodium [extracellular] + Succinate [extracellular]
- MetaCyc: succinate [outside] + Na+ [outside] => succinate [inside] + Na+ [inside]
- VMH: Sodium [extracellular] + Succinate [extracellular] => Sodium [cytosol] + Succinate [cytosol]

Names: Na+/succinate symporter; succinate:Na+ symport

Source identifiers: BiGG HMR_9610, MetaCyc TRANS-RXN-500, VMH HMR_9610
MetaNetX MNXR158887
